Regulated entity: PKC
Type: protein family
Organism: Homo sapiens
Identifier: SIGNOR-PF53
Members: PRKCG, PRKCB, PRKCA, PRKCH, PRKCI, PRKCE, PRKCQ, PRKCZ, PRKCD

Curated causal relations that act on it:
- RACK1 (Small ribosomal subunit protein RACK1) up-regulates the activity of PKC (protein family) by binding.
  Evidence (PMID 25280016; Caenorhabditis elegans, BmN4-SID1 cell): The scaffolding protein RACK1 recruits and activates PKC in the cytoplasm
- AKAP12 (A-kinase anchor protein 12) up-regulates the activity of PKC (protein family) by relocalization.
  Evidence (PMID 14657015): A-kinase-anchoring protein 250 (AKAP250; gravin) acts as a scaffold that binds protein kinase A (PKA), protein kinase C and protein phosphatases, associating reversibly with the beta(2)-adrenergic receptor.